Regulated entity: PTBP1
Type: protein
Organism: Homo sapiens
Identifier: P26599
Protein name: Polypyrimidine tract-binding protein 1

Curated causal relations that act on it:
- RAVER1 (Ribonucleoprotein PTB-binding 1) up-regulates the activity of PTBP1 by binding.
  Evidence (PMID 14633994; Homo sapiens): Raver1 was identified in two-hybrid screens by its interactions with the cytoskeletal proteins actinin and vinculin, and was also found to interact with PTB    Here we show that raver1 is able to promote the smooth muscle-specific alternative splicing of TM by enhancing PTB-mediated repression of exon 3. This suggests a novel mechanism for PTB-mediated splicing repression involving recruitment of raver1 as a potent splicing co-repressor.
- MYC (Myc proto-oncogene protein) increases the expression of PTBP1 by transcriptional regulation.
  Evidence (PMID 20010808; Homo sapiens): We also demonstrate that the oncogenic transcription factor c-Myc upregulates transcription of PTB, hnRNPA1 and hnRNPA2,
- PRKACA (cAMP-dependent protein kinase catalytic subunit alpha) down-regulates the activity of PTBP1 by phosphorylation at Ser16 (AVGTKRGsDELFSTC).
  Evidence (PMID 12851456; Rattus norvegicus): PKA directly phosphorylates PTB on conserved Ser-16, and PKA activation in PC12 cells induces Ser-16 phosphorylation. PTB carrying a Ser-16 to alanine mutation accumulates normally in the nucleus. However, export of this mutant protein from the nucleus is greatly reduced in heterokaryon shuttling assays. Conversely, hyperphosphorylation of PTB by coexpression with the catalytic subunit of PKA results in the accumulation of PTB in the cytoplasm.